Organism: Bos taurus
Type: enzyme
EC: 2.1.1.17, 2.1.1.71
General function: Involved in phosphatidylethanolamine N-methyltransferas
Specific function: Catalyzes the three sequential steps of the methylation pathway of phosphatidylcholine biosynthesis, the SAM-dependent methylation of phosphatidylethanolamine (PE) to phosphatidylmonomethylethanolamine (PMME), PMME to phosphatidyldimethylethanolamine (PDME), and PDME to phosphatidylcholine (PC).

Reactions
S-Adenosylmethionine + Phosphatidyl-N-methylethanolamine => S-Adenosylhomocysteine + Phosphatidyl-N-dimethylethanolamine
S-Adenosylmethionine + PE(16:0/18:0) => S-Adenosylhomocysteine + PE-NMe(16:0/18:0)
PE-NMe(16:0/18:0) + S-Adenosylmethionine => PE-NMe2(16:0/18:0) + S-Adenosylhomocysteine
S-Adenosylmethionine + PE-NMe2(16:0/18:0) => S-Adenosylhomocysteine + PC(16:0/18:0)
S-Adenosylmethionine + PE(16:0/18:1(11Z)) => S-Adenosylhomocysteine + PE-NMe(16:0/18:1(11Z))
S-Adenosylmethionine + PE(16:0/16:0) => S-Adenosylhomocysteine + PE-NMe(16:0/16:0)
PE-NMe(16:0/18:1(11Z)) + S-Adenosylmethionine => PE-NMe2(16:0/18:1(11Z)) + S-Adenosylhomocysteine
S-Adenosylmethionine + PE-NMe2(16:0/18:1(11Z)) => S-Adenosylhomocysteine + PC(16:0/18:1(11Z))
S-Adenosylmethionine + PE(16:0/18:1(9Z)) => S-Adenosylhomocysteine + PE-NMe(16:0/18:1(9Z))
PE-NMe(16:0/18:1(9Z)) + S-Adenosylmethionine => PE-NMe2(16:0/18:1(9Z)) + S-Adenosylhomocysteine
S-Adenosylmethionine + PE-NMe2(16:0/18:1(9Z)) => S-Adenosylhomocysteine + PC(16:0/18:1(9Z))
S-Adenosylmethionine + PE(16:0/18:2(9Z,12Z)) => S-Adenosylhomocysteine + PE-NMe(16:0/18:2(9Z,12Z))
PE-NMe(16:0/18:2(9Z,12Z)) + S-Adenosylmethionine => PE-NMe2(16:0/18:2(9Z,12Z)) + S-Adenosylhomocysteine
S-Adenosylmethionine + PE-NMe2(16:0/18:2(9Z,12Z)) => S-Adenosylhomocysteine + PC(16:0/18:2(9Z,12Z))
PE-NMe(16:0/16:0) + S-Adenosylmethionine => PE-NMe2(16:0/16:0) + S-Adenosylhomocysteine
S-Adenosylmethionine + PE(16:0/18:3(6Z,9Z,12Z)) => S-Adenosylhomocysteine + PE-NMe(16:0/18:3(6Z,9Z,12Z))
PE-NMe(16:0/18:3(6Z,9Z,12Z)) + S-Adenosylmethionine => PE-NMe2(16:0/18:3(6Z,9Z,12Z)) + S-Adenosylhomocysteine
S-Adenosylmethionine + PE-NMe2(16:0/18:3(6Z,9Z,12Z)) => S-Adenosylhomocysteine + PC(16:0/18:3(6Z,9Z,12Z))
S-Adenosylmethionine + PE(16:0/18:3(9Z,12Z,15Z)) => S-Adenosylhomocysteine + PE-NMe(16:0/18:3(9Z,12Z,15Z))
PE-NMe(16:0/18:3(9Z,12Z,15Z)) + S-Adenosylmethionine => PE-NMe2(16:0/18:3(9Z,12Z,15Z)) + S-Adenosylhomocysteine
S-Adenosylmethionine + PE-NMe2(16:0/18:3(9Z,12Z,15Z)) => S-Adenosylhomocysteine + PC(16:0/18:3(9Z,12Z,15Z))
S-Adenosylmethionine + PE-NMe2(16:0/16:0) => S-Adenosylhomocysteine + PC(16:0/16:0)
S-Adenosylmethionine + PE(16:0/20:0) => S-Adenosylhomocysteine + PE-NMe(16:0/20:0)
PE-NMe(16:0/20:0) + S-Adenosylmethionine => PE-NMe2(16:0/20:0) + S-Adenosylhomocysteine
S-Adenosylmethionine + PE-NMe2(16:0/20:0) => S-Adenosylhomocysteine + PC(16:0/20:0)
S-Adenosylmethionine + PE(16:0/20:1(11Z)) => S-Adenosylhomocysteine + PE-NMe(16:0/20:1(11Z))
PE-NMe(16:0/20:1(11Z)) + S-Adenosylmethionine => PE-NMe2(16:0/20:1(11Z)) + S-Adenosylhomocysteine
S-Adenosylmethionine + PE-NMe2(16:0/20:1(11Z)) => S-Adenosylhomocysteine + PC(16:0/20:1(11Z))
S-Adenosylmethionine + PE(16:0/22:0) => S-Adenosylhomocysteine + PE-NMe(16:0/22:0)
PE-NMe(16:0/22:0) + S-Adenosylmethionine => PE-NMe2(16:0/22:0) + S-Adenosylhomocysteine
S-Adenosylmethionine + PE-NMe2(16:0/22:0) => S-Adenosylhomocysteine + PC(16:0/22:0)
S-Adenosylmethionine + PE(16:0/22:1(13Z)) => S-Adenosylhomocysteine + PE-NMe(16:0/22:1(13Z))
PE-NMe(16:0/22:1(13Z)) + S-Adenosylmethionine => PE-NMe2(16:0/22:1(13Z)) + S-Adenosylhomocysteine
S-Adenosylmethionine + PE-NMe2(16:0/22:1(13Z)) => S-Adenosylhomocysteine + PC(16:0/22:1(13Z))
S-Adenosylmethionine + PE(18:0/18:0) => S-Adenosylhomocysteine + PE-NMe(18:0/18:0)
PE-NMe(18:0/18:0) + S-Adenosylmethionine => PE-NMe2(18:0/18:0) + S-Adenosylhomocysteine
S-Adenosylmethionine + PE-NMe2(18:0/18:0) => S-Adenosylhomocysteine + PC(18:0/18:0)
S-Adenosylmethionine + PE(18:0/18:1(11Z)) => S-Adenosylhomocysteine + PE-NMe(18:0/18:1(11Z))
PE-NMe(18:0/18:1(11Z)) + S-Adenosylmethionine => PE-NMe2(18:0/18:1(11Z)) + S-Adenosylhomocysteine
S-Adenosylmethionine + PE-NMe2(18:0/18:1(11Z)) => S-Adenosylhomocysteine + PC(18:0/18:1(11Z))
S-Adenosylmethionine + PE(18:0/18:1(9Z)) => S-Adenosylhomocysteine + PE-NMe(18:0/18:1(9Z))
PE-NMe(18:0/18:1(9Z)) + S-Adenosylmethionine => PE-NMe2(18:0/18:1(9Z)) + S-Adenosylhomocysteine
S-Adenosylmethionine + PE-NMe2(18:0/18:1(9Z)) => S-Adenosylhomocysteine + PC(18:0/18:1(9Z))
S-Adenosylmethionine + PE(18:0/18:2(9Z,12Z)) => S-Adenosylhomocysteine + PE-NMe(18:0/18:2(9Z,12Z))
PE-NMe(18:0/18:2(9Z,12Z)) + S-Adenosylmethionine => PE-NMe2(18:0/18:2(9Z,12Z)) + S-Adenosylhomocysteine
S-Adenosylmethionine + PE-NMe2(18:0/18:2(9Z,12Z)) => S-Adenosylhomocysteine + PC(18:0/18:2(9Z,12Z))
S-Adenosylmethionine + PE(18:0/18:3(6Z,9Z,12Z)) => S-Adenosylhomocysteine + PE-NMe(18:0/18:3(6Z,9Z,12Z))
PE-NMe(18:0/18:3(6Z,9Z,12Z)) + S-Adenosylmethionine => PE-NMe2(18:0/18:3(6Z,9Z,12Z)) + S-Adenosylhomocysteine
S-Adenosylmethionine + PE-NMe2(18:0/18:3(6Z,9Z,12Z)) => S-Adenosylhomocysteine + PC(18:0/18:3(6Z,9Z,12Z))
S-Adenosylmethionine + PE(18:0/18:3(9Z,12Z,15Z)) => S-Adenosylhomocysteine + PE-NMe(18:0/18:3(9Z,12Z,15Z))
PE-NMe(18:0/18:3(9Z,12Z,15Z)) + S-Adenosylmethionine => PE-NMe2(18:0/18:3(9Z,12Z,15Z)) + S-Adenosylhomocysteine
S-Adenosylmethionine + PE-NMe2(18:0/18:3(9Z,12Z,15Z)) => S-Adenosylhomocysteine + PC(18:0/18:3(9Z,12Z,15Z))
S-Adenosylmethionine + PE(18:0/20:0) => S-Adenosylhomocysteine + PE-NMe(18:0/20:0)
PE-NMe(18:0/20:0) + S-Adenosylmethionine => PE-NMe2(18:0/20:0) + S-Adenosylhomocysteine
S-Adenosylmethionine + PE-NMe2(18:0/20:0) => S-Adenosylhomocysteine + PC(18:0/20:0)
S-Adenosylmethionine + PE(18:0/20:1(11Z)) => S-Adenosylhomocysteine + PE-NMe(18:0/20:1(11Z))
PE-NMe(18:0/20:1(11Z)) + S-Adenosylmethionine => PE-NMe2(18:0/20:1(11Z)) + S-Adenosylhomocysteine
S-Adenosylmethionine + PE-NMe2(18:0/20:1(11Z)) => S-Adenosylhomocysteine + PC(18:0/20:1(11Z))
S-Adenosylmethionine + PE(18:0/22:0) => S-Adenosylhomocysteine + PE-NMe(18:0/22:0)
PE-NMe(18:0/22:0) + S-Adenosylmethionine => PE-NMe2(18:0/22:0) + S-Adenosylhomocysteine
S-Adenosylmethionine + PE-NMe2(18:0/22:0) => S-Adenosylhomocysteine + PC(18:0/22:0)
S-Adenosylmethionine + PE(18:0/22:1(13Z)) => S-Adenosylhomocysteine + PE-NMe(18:0/22:1(13Z))
PE-NMe(18:0/22:1(13Z)) + S-Adenosylmethionine => PE-NMe2(18:0/22:1(13Z)) + S-Adenosylhomocysteine
S-Adenosylmethionine + PE-NMe2(18:0/22:1(13Z)) => S-Adenosylhomocysteine + PC(18:0/22:1(13Z))
S-Adenosylmethionine + PE(18:1(11Z)/18:1(11Z)) => S-Adenosylhomocysteine + PE-NMe(18:1(11Z)/18:1(11Z))
PE-NMe(18:1(11Z)/18:1(11Z)) + S-Adenosylmethionine => PE-NMe2(18:1(11Z)/18:1(11Z)) + S-Adenosylhomocysteine
S-Adenosylmethionine + PE-NMe2(18:1(11Z)/18:1(11Z)) => S-Adenosylhomocysteine + PC(18:1(11Z)/18:1(11Z))
S-Adenosylmethionine + PE(18:1(11Z)/18:2(9Z,12Z)) => S-Adenosylhomocysteine + PE-NMe(18:1(11Z)/18:2(9Z,12Z))
PE-NMe(18:1(11Z)/18:2(9Z,12Z)) + S-Adenosylmethionine => PE-NMe2(18:1(11Z)/18:2(9Z,12Z)) + S-Adenosylhomocysteine
S-Adenosylmethionine + PE-NMe2(18:1(11Z)/18:2(9Z,12Z)) => S-Adenosylhomocysteine + PC(18:1(11Z)/18:2(9Z,12Z))
S-Adenosylmethionine + PE(18:1(11Z)/18:3(6Z,9Z,12Z)) => S-Adenosylhomocysteine + PE-NMe(18:1(11Z)/18:3(6Z,9Z,12Z))
PE-NMe(18:1(11Z)/18:3(6Z,9Z,12Z)) + S-Adenosylmethionine => PE-NMe2(18:1(11Z)/18:3(6Z,9Z,12Z)) + S-Adenosylhomocysteine
S-Adenosylmethionine + PE-NMe2(18:1(11Z)/18:3(6Z,9Z,12Z)) => S-Adenosylhomocysteine + PC(18:1(11Z)/18:3(6Z,9Z,12Z))
S-Adenosylmethionine + PE(18:1(11Z)/18:3(9Z,12Z,15Z)) => S-Adenosylhomocysteine + PE-NMe(18:1(11Z)/18:3(9Z,12Z,15Z))
PE-NMe(18:1(11Z)/18:3(9Z,12Z,15Z)) + S-Adenosylmethionine => PE-NMe2(18:1(11Z)/18:3(9Z,12Z,15Z)) + S-Adenosylhomocysteine
S-Adenosylmethionine + PE-NMe2(18:1(11Z)/18:3(9Z,12Z,15Z)) => S-Adenosylhomocysteine + PC(18:1(11Z)/18:3(9Z,12Z,15Z))
S-Adenosylmethionine + PE(18:1(11Z)/20:0) => S-Adenosylhomocysteine + PE-NMe(18:1(11Z)/20:0)
PE-NMe(18:1(11Z)/20:0) + S-Adenosylmethionine => PE-NMe2(18:1(11Z)/20:0) + S-Adenosylhomocysteine
S-Adenosylmethionine + PE-NMe2(18:1(11Z)/20:0) => S-Adenosylhomocysteine + PC(18:1(11Z)/20:0)
S-Adenosylmethionine + PE(18:1(11Z)/20:1(11Z)) => S-Adenosylhomocysteine + PE-NMe(18:1(11Z)/20:1(11Z))
PE-NMe(18:1(11Z)/20:1(11Z)) + S-Adenosylmethionine => PE-NMe2(18:1(11Z)/20:1(11Z)) + S-Adenosylhomocysteine
S-Adenosylmethionine + PE-NMe2(18:1(11Z)/20:1(11Z)) => S-Adenosylhomocysteine + PC(18:1(11Z)/20:1(11Z))
S-Adenosylmethionine + PE(18:1(11Z)/22:0) => S-Adenosylhomocysteine + PE-NMe(18:1(11Z)/22:0)
PE-NMe(18:1(11Z)/22:0) + S-Adenosylmethionine => PE-NMe2(18:1(11Z)/22:0) + S-Adenosylhomocysteine
S-Adenosylmethionine + PE-NMe2(18:1(11Z)/22:0) => S-Adenosylhomocysteine + PC(18:1(11Z)/22:0)
S-Adenosylmethionine + PE(18:1(11Z)/22:1(13Z)) => S-Adenosylhomocysteine + PE-NMe(18:1(11Z)/22:1(13Z))
PE-NMe(18:1(11Z)/22:1(13Z)) + S-Adenosylmethionine => PE-NMe2(18:1(11Z)/22:1(13Z)) + S-Adenosylhomocysteine
S-Adenosylmethionine + PE-NMe2(18:1(11Z)/22:1(13Z)) => S-Adenosylhomocysteine + PC(18:1(11Z)/22:1(13Z))
S-Adenosylmethionine + PE(18:1(9Z)/18:1(9Z)) => S-Adenosylhomocysteine + PE-NMe(18:1(9Z)/18:1(9Z))
PE-NMe(18:1(9Z)/18:1(9Z)) + S-Adenosylmethionine => PE-NMe2(18:1(9Z)/18:1(9Z)) + S-Adenosylhomocysteine
S-Adenosylmethionine + PE-NMe2(18:1(9Z)/18:1(9Z)) => S-Adenosylhomocysteine + PC(18:1(9Z)/18:1(9Z))
S-Adenosylmethionine + PE(18:1(9Z)/18:2(9Z,12Z)) => S-Adenosylhomocysteine + PE-NMe(18:1(9Z)/18:2(9Z,12Z))
PE-NMe(18:1(9Z)/18:2(9Z,12Z)) + S-Adenosylmethionine => PE-NMe2(18:1(9Z)/18:2(9Z,12Z)) + S-Adenosylhomocysteine
S-Adenosylmethionine + PE-NMe2(18:1(9Z)/18:2(9Z,12Z)) => S-Adenosylhomocysteine + PC(18:1(9Z)/18:2(9Z,12Z))
S-Adenosylmethionine + PE(18:1(9Z)/18:3(6Z,9Z,12Z)) => S-Adenosylhomocysteine + PE-NMe(18:1(9Z)/18:3(6Z,9Z,12Z))
PE-NMe(18:1(9Z)/18:3(6Z,9Z,12Z)) + S-Adenosylmethionine => PE-NMe2(18:1(9Z)/18:3(6Z,9Z,12Z)) + S-Adenosylhomocysteine
S-Adenosylmethionine + PE-NMe2(18:1(9Z)/18:3(6Z,9Z,12Z)) => S-Adenosylhomocysteine + PC(18:1(9Z)/18:3(6Z,9Z,12Z))
S-Adenosylmethionine + PE(18:1(9Z)/18:3(9Z,12Z,15Z)) => S-Adenosylhomocysteine + PE-NMe(18:1(9Z)/18:3(9Z,12Z,15Z))
PE-NMe(18:1(9Z)/18:3(9Z,12Z,15Z)) + S-Adenosylmethionine => PE-NMe2(18:1(9Z)/18:3(9Z,12Z,15Z)) + S-Adenosylhomocysteine
S-Adenosylmethionine + PE-NMe2(18:1(9Z)/18:3(9Z,12Z,15Z)) => S-Adenosylhomocysteine + PC(18:1(9Z)/18:3(9Z,12Z,15Z))
S-Adenosylmethionine + PE(18:1(9Z)/20:0) => S-Adenosylhomocysteine + PE-NMe(18:1(9Z)/20:0)
PE-NMe(18:1(9Z)/20:0) + S-Adenosylmethionine => PE-NMe2(18:1(9Z)/20:0) + S-Adenosylhomocysteine
S-Adenosylmethionine + PE-NMe2(18:1(9Z)/20:0) => S-Adenosylhomocysteine + PC(18:1(9Z)/20:0)
S-Adenosylmethionine + PE(18:1(9Z)/20:1(11Z)) => S-Adenosylhomocysteine + PE-NMe(18:1(9Z)/20:1(11Z))
PE-NMe(18:1(9Z)/20:1(11Z)) + S-Adenosylmethionine => PE-NMe2(18:1(9Z)/20:1(11Z)) + S-Adenosylhomocysteine
S-Adenosylmethionine + PE-NMe2(18:1(9Z)/20:1(11Z)) => S-Adenosylhomocysteine + PC(18:1(9Z)/20:1(11Z))
S-Adenosylmethionine + PE(18:1(9Z)/22:0) => S-Adenosylhomocysteine + PE-NMe(18:1(9Z)/22:0)
PE-NMe(18:1(9Z)/22:0) + S-Adenosylmethionine => PE-NMe2(18:1(9Z)/22:0) + S-Adenosylhomocysteine
S-Adenosylmethionine + PE-NMe2(18:1(9Z)/22:0) => S-Adenosylhomocysteine + PC(18:1(9Z)/22:0)
S-Adenosylmethionine + PE(18:1(9Z)/22:1(13Z)) => S-Adenosylhomocysteine + PE-NMe(18:1(9Z)/22:1(13Z))
PE-NMe(18:1(9Z)/22:1(13Z)) + S-Adenosylmethionine => PE-NMe2(18:1(9Z)/22:1(13Z)) + S-Adenosylhomocysteine
S-Adenosylmethionine + PE-NMe2(18:1(9Z)/22:1(13Z)) => S-Adenosylhomocysteine + PC(18:1(9Z)/22:1(13Z))
S-Adenosylmethionine + PE(18:2(9Z,12Z)/18:2(9Z,12Z)) => S-Adenosylhomocysteine + PE-NMe(18:2(9Z,12Z)/18:2(9Z,12Z))
PE-NMe(18:2(9Z,12Z)/18:2(9Z,12Z)) + S-Adenosylmethionine => PE-NMe2(18:2(9Z,12Z)/18:2(9Z,12Z)) + S-Adenosylhomocysteine
S-Adenosylmethionine + PE-NMe2(18:2(9Z,12Z)/18:2(9Z,12Z)) => S-Adenosylhomocysteine + PC(18:2(9Z,12Z)/18:2(9Z,12Z))
S-Adenosylmethionine + PE(18:2(9Z,12Z)/18:3(6Z,9Z,12Z)) => S-Adenosylhomocysteine + PE-NMe(18:2(9Z,12Z)/18:3(6Z,9Z,12Z))
PE-NMe(18:2(9Z,12Z)/18:3(6Z,9Z,12Z)) + S-Adenosylmethionine => PE-NMe2(18:2(9Z,12Z)/18:3(6Z,9Z,12Z)) + S-Adenosylhomocysteine
S-Adenosylmethionine + PE-NMe2(18:2(9Z,12Z)/18:3(6Z,9Z,12Z)) => S-Adenosylhomocysteine + PC(18:2(9Z,12Z)/18:3(6Z,9Z,12Z))
S-Adenosylmethionine + PE(18:2(9Z,12Z)/18:3(9Z,12Z,15Z)) => S-Adenosylhomocysteine + PE-NMe(18:2(9Z,12Z)/18:3(9Z,12Z,15Z))
PE-NMe(18:2(9Z,12Z)/18:3(9Z,12Z,15Z)) + S-Adenosylmethionine => PE-NMe2(18:2(9Z,12Z)/18:3(9Z,12Z,15Z)) + S-Adenosylhomocysteine
S-Adenosylmethionine + PE-NMe2(18:2(9Z,12Z)/18:3(9Z,12Z,15Z)) => S-Adenosylhomocysteine + PC(18:2(9Z,12Z)/18:3(9Z,12Z,15Z))
S-Adenosylmethionine + PE(18:2(9Z,12Z)/20:0) => S-Adenosylhomocysteine + PE-NMe(18:2(9Z,12Z)/20:0)
PE-NMe(18:2(9Z,12Z)/20:0) + S-Adenosylmethionine => PE-NMe2(18:2(9Z,12Z)/20:0) + S-Adenosylhomocysteine
S-Adenosylmethionine + PE-NMe2(18:2(9Z,12Z)/20:0) => S-Adenosylhomocysteine + PC(18:2(9Z,12Z)/20:0)
S-Adenosylmethionine + PE(18:2(9Z,12Z)/20:1(11Z)) => S-Adenosylhomocysteine + PE-NMe(18:2(9Z,12Z)/20:1(11Z))
PE-NMe(18:2(9Z,12Z)/20:1(11Z)) + S-Adenosylmethionine => PE-NMe2(18:2(9Z,12Z)/20:1(11Z)) + S-Adenosylhomocysteine
S-Adenosylmethionine + PE-NMe2(18:2(9Z,12Z)/20:1(11Z)) => S-Adenosylhomocysteine + PC(18:2(9Z,12Z)/20:1(11Z))
S-Adenosylmethionine + PE(18:2(9Z,12Z)/22:0) => S-Adenosylhomocysteine + PE-NMe(18:2(9Z,12Z)/22:0)
PE-NMe(18:2(9Z,12Z)/22:0) + S-Adenosylmethionine => PE-NMe2(18:2(9Z,12Z)/22:0) + S-Adenosylhomocysteine
S-Adenosylmethionine + PE-NMe2(18:2(9Z,12Z)/22:0) => S-Adenosylhomocysteine + PC(18:2(9Z,12Z)/22:0)
S-Adenosylmethionine + PE(18:2(9Z,12Z)/22:1(13Z)) => S-Adenosylhomocysteine + PE-NMe(18:2(9Z,12Z)/22:1(13Z))
PE-NMe(18:2(9Z,12Z)/22:1(13Z)) + S-Adenosylmethionine => PE-NMe2(18:2(9Z,12Z)/22:1(13Z)) + S-Adenosylhomocysteine
S-Adenosylmethionine + PE-NMe2(18:2(9Z,12Z)/22:1(13Z)) => S-Adenosylhomocysteine + PC(18:2(9Z,12Z)/22:1(13Z))
S-Adenosylmethionine + PE(18:3(6Z,9Z,12Z)/18:3(6Z,9Z,12Z)) => S-Adenosylhomocysteine + PE-NMe(18:3(6Z,9Z,12Z)/18:3(6Z,9Z,12Z))
PE-NMe(18:3(6Z,9Z,12Z)/18:3(6Z,9Z,12Z)) + S-Adenosylmethionine => PE-NMe2(18:3(6Z,9Z,12Z)/18:3(6Z,9Z,12Z)) + S-Adenosylhomocysteine
S-Adenosylmethionine + PE-NMe2(18:3(6Z,9Z,12Z)/18:3(6Z,9Z,12Z)) => S-Adenosylhomocysteine + PC(18:3(6Z,9Z,12Z)/18:3(6Z,9Z,12Z))
S-Adenosylmethionine + PE(18:3(6Z,9Z,12Z)/18:3(9Z,12Z,15Z)) => S-Adenosylhomocysteine + PE-NMe(18:3(6Z,9Z,12Z)/18:3(9Z,12Z,15Z))
PE-NMe(18:3(6Z,9Z,12Z)/18:3(9Z,12Z,15Z)) + S-Adenosylmethionine => PE-NMe2(18:3(6Z,9Z,12Z)/18:3(9Z,12Z,15Z)) + S-Adenosylhomocysteine
S-Adenosylmethionine + PE-NMe2(18:3(6Z,9Z,12Z)/18:3(9Z,12Z,15Z)) => S-Adenosylhomocysteine + PC(18:3(6Z,9Z,12Z)/18:3(9Z,12Z,15Z))
S-Adenosylmethionine + PE(18:3(6Z,9Z,12Z)/20:0) => S-Adenosylhomocysteine + PE-NMe(18:3(6Z,9Z,12Z)/20:0)
PE-NMe(18:3(6Z,9Z,12Z)/20:0) + S-Adenosylmethionine => PE-NMe2(18:3(6Z,9Z,12Z)/20:0) + S-Adenosylhomocysteine
S-Adenosylmethionine + PE-NMe2(18:3(6Z,9Z,12Z)/20:0) => S-Adenosylhomocysteine + PC(18:3(6Z,9Z,12Z)/20:0)
S-Adenosylmethionine + PE(18:3(6Z,9Z,12Z)/20:1(11Z)) => S-Adenosylhomocysteine + PE-NMe(18:3(6Z,9Z,12Z)/20:1(11Z))
PE-NMe(18:3(6Z,9Z,12Z)/20:1(11Z)) + S-Adenosylmethionine => PE-NMe2(18:3(6Z,9Z,12Z)/20:1(11Z)) + S-Adenosylhomocysteine
S-Adenosylmethionine + PE-NMe2(18:3(6Z,9Z,12Z)/20:1(11Z)) => S-Adenosylhomocysteine + PC(18:3(6Z,9Z,12Z)/20:1(11Z))
S-Adenosylmethionine + PE(18:3(6Z,9Z,12Z)/22:0) => S-Adenosylhomocysteine + PE-NMe(18:3(6Z,9Z,12Z)/22:0)
PE-NMe(18:3(6Z,9Z,12Z)/22:0) + S-Adenosylmethionine => PE-NMe2(18:3(6Z,9Z,12Z)/22:0) + S-Adenosylhomocysteine
S-Adenosylmethionine + PE-NMe2(18:3(6Z,9Z,12Z)/22:0) => S-Adenosylhomocysteine + PC(18:3(6Z,9Z,12Z)/22:0)
S-Adenosylmethionine + PE(18:3(6Z,9Z,12Z)/22:1(13Z)) => S-Adenosylhomocysteine + PE-NMe(18:3(6Z,9Z,12Z)/22:1(13Z))
PE-NMe(18:3(6Z,9Z,12Z)/22:1(13Z)) + S-Adenosylmethionine => PE-NMe2(18:3(6Z,9Z,12Z)/22:1(13Z)) + S-Adenosylhomocysteine
S-Adenosylmethionine + PE-NMe2(18:3(6Z,9Z,12Z)/22:1(13Z)) => S-Adenosylhomocysteine + PC(18:3(6Z,9Z,12Z)/22:1(13Z))
S-Adenosylmethionine + PE(18:3(9Z,12Z,15Z)/18:3(9Z,12Z,15Z)) => S-Adenosylhomocysteine + PE-NMe(18:3(9Z,12Z,15Z)/18:3(9Z,12Z,15Z))
PE-NMe(18:3(9Z,12Z,15Z)/18:3(9Z,12Z,15Z)) + S-Adenosylmethionine => PE-NMe2(18:3(9Z,12Z,15Z)/18:3(9Z,12Z,15Z)) + S-Adenosylhomocysteine
S-Adenosylmethionine + PE-NMe2(18:3(9Z,12Z,15Z)/18:3(9Z,12Z,15Z)) => S-Adenosylhomocysteine + PC(18:3(9Z,12Z,15Z)/18:3(9Z,12Z,15Z))
S-Adenosylmethionine + PE(18:3(9Z,12Z,15Z)/20:0) => S-Adenosylhomocysteine + PE-NMe(18:3(9Z,12Z,15Z)/20:0)
PE-NMe(18:3(9Z,12Z,15Z)/20:0) + S-Adenosylmethionine => PE-NMe2(18:3(9Z,12Z,15Z)/20:0) + S-Adenosylhomocysteine
S-Adenosylmethionine + PE-NMe2(18:3(9Z,12Z,15Z)/20:0) => S-Adenosylhomocysteine + PC(18:3(9Z,12Z,15Z)/20:0)
S-Adenosylmethionine + PE(18:3(9Z,12Z,15Z)/20:1(11Z)) => S-Adenosylhomocysteine + PE-NMe(18:3(9Z,12Z,15Z)/20:1(11Z))
PE-NMe(18:3(9Z,12Z,15Z)/20:1(11Z)) + S-Adenosylmethionine => PE-NMe2(18:3(9Z,12Z,15Z)/20:1(11Z)) + S-Adenosylhomocysteine
S-Adenosylmethionine + PE-NMe2(18:3(9Z,12Z,15Z)/20:1(11Z)) => S-Adenosylhomocysteine + PC(18:3(9Z,12Z,15Z)/20:1(11Z))
S-Adenosylmethionine + PE(18:3(9Z,12Z,15Z)/22:0) => S-Adenosylhomocysteine + PE-NMe(18:3(9Z,12Z,15Z)/22:0)
PE-NMe(18:3(9Z,12Z,15Z)/22:0) + S-Adenosylmethionine => PE-NMe2(18:3(9Z,12Z,15Z)/22:0) + S-Adenosylhomocysteine
S-Adenosylmethionine + PE-NMe2(18:3(9Z,12Z,15Z)/22:0) => S-Adenosylhomocysteine + PC(18:3(9Z,12Z,15Z)/22:0)
S-Adenosylmethionine + PE(18:3(9Z,12Z,15Z)/22:1(13Z)) => S-Adenosylhomocysteine + PE-NMe(18:3(9Z,12Z,15Z)/22:1(13Z))
PE-NMe(18:3(9Z,12Z,15Z)/22:1(13Z)) + S-Adenosylmethionine => PE-NMe2(18:3(9Z,12Z,15Z)/22:1(13Z)) + S-Adenosylhomocysteine
S-Adenosylmethionine + PE-NMe2(18:3(9Z,12Z,15Z)/22:1(13Z)) => S-Adenosylhomocysteine + PC(18:3(9Z,12Z,15Z)/22:1(13Z))
S-Adenosylmethionine + PE(20:0/20:0) => S-Adenosylhomocysteine + PE-NMe(20:0/20:0)
PE-NMe(20:0/20:0) + S-Adenosylmethionine => PE-NMe2(20:0/20:0) + S-Adenosylhomocysteine
S-Adenosylmethionine + PE-NMe2(20:0/20:0) => S-Adenosylhomocysteine + PC(20:0/20:0)
S-Adenosylmethionine + PE(20:0/20:1(11Z)) => S-Adenosylhomocysteine + PE-NMe(20:0/20:1(11Z))
PE-NMe(20:0/20:1(11Z)) + S-Adenosylmethionine => PE-NMe2(20:0/20:1(11Z)) + S-Adenosylhomocysteine
S-Adenosylmethionine + PE-NMe2(20:0/20:1(11Z)) => S-Adenosylhomocysteine + PC(20:0/20:1(11Z))
S-Adenosylmethionine + PE(20:0/22:0) => S-Adenosylhomocysteine + PE-NMe(20:0/22:0)
PE-NMe(20:0/22:0) + S-Adenosylmethionine => PE-NMe2(20:0/22:0) + S-Adenosylhomocysteine
S-Adenosylmethionine + PE-NMe2(20:0/22:0) => S-Adenosylhomocysteine + PC(20:0/22:0)
S-Adenosylmethionine + PE(20:0/22:1(13Z)) => S-Adenosylhomocysteine + PE-NMe(20:0/22:1(13Z))

Protein: Phosphatidylethanolamine N-methyltransferase (gene PEMT, UniProt Q7YRH6, BMDBP00420) (part 1 of 3)